Candidate Homo sapiens genes, from OCR of the figure and alias matching: PDC, SDHA, GAPDH, DLAT, CS, LDHA, DLST, TKT, G6PD, PGLS, RPE, PGD, RPIA, DLD
Candidate Mus musculus genes, from OCR of the figure and alias matching: tp, Pdc, Sdha, Fh1, Hk, Gapdh, pk, Dlat, Cs, Ldha, Dlst, Tkt, Pgls, Rpe, Pgd, Rpia, Dld

Caption: Crotonylated and ubiquitinated enzymes in glycolysis/gluconeogenesis, pentose phosphate pathway, pyruvate metabolism, and TCA cycle. ACO, aconitate hydratase; ACS, acetyl coenzyme A synthetase; ADH, alcohol dehydrogenase; ALDH, aldehyde dehydrogenase; ALDO, aldolase; CS, citrate synthase; DLAT, dihydrolipoamide acetyltransferase (pyruvate dehydrogenase E2 component); DLD, dihydrolipoamide dehydrogenase; DLST, dihydrolipoamide succinyltransferase (2-oxoglutarate dehydrogenase E2 component); ENO, enolase; FBP, fructose-biphosphatase; HK, hexokinase; IDH, isocitrate dehydrogenase; G6Pase, glucose-6-phosphatase; G6PD, glucose-6-phosphate dehydrogenase; GAPDH, glyceraldehyde phosphate dehydrogenase; LDHA, lactate dehydrogenase A; LSC, succinyl-CoA synthetase; MDH, malate dehydrogenase; OGDH, 2-oxoglutarate dehydrogenase E1 component; PDC, pyruvate dehydrogenase complex; PDH, pyruvate dehydrogenase; PFKA, phosphofructokinase; PK, pyruvate kinase; PGAM, phosphoglycerate mutase; PGD, 6-phosphogluconate dehydrogenase, decarboxylating 2; PGI, phosphohexose isomerase; PGK, phosphoglycerate kinase; PGLS, 6-phosphogluconolactonase; RPIA, ribose-5-phosphate isomerase; RPE, Ribulosephosphate 3-epimerase; TCA cycle, tricarboxylic acid cycle; SDHA, succinate dehydrogenase; TKT, transketolase; TPI, triose phosphate isomerase. The red box represents the enzymes modified by crotonylation, and the blue box represent the enzymes modified by ubiquitination.
Paper: Dynamics and Functional Interplay of Nonhistone Lysine Crotonylome and Ubiquitylome in Vascular Smooth Muscle Cell Phenotypic Remodeling. Shan-Hu Cao, et al. Front Cardiovasc Med. 2022;9:783739. PMC8964401, F7
Pathway figure: Dynamics and Functional Interplay of Nonhistone Lysine Crotonylome and Ubiquitylome in Vascular Smooth Muscle Cell Phenotypic Remodeling
